Reaction: AH2 + chlorate = chlorite + A + H2O
Not balanced or not checked.

The same reaction in each source database:
- ModelSEED: Chlorate + AH2 = H2O + Chlorite + A

Names: Chlorite:acceptor oxidoreductase; R03575; chlorate reductase
EC numbers: 1.97.1.1 (chlorate reductase)
Source identifiers: ModelSEED rxn06415
MetaNetX MNXR125870
